Pathway: IMP biosynthesis via de novo pathway
Organism: Bacillus cereus (strain Q1)

Class: Purine metabolism

Sub-pathway: 5-amino-1-(5-phospho-D-ribosyl)imidazole from N(2)-formyl-N(1)-(5-phospho-D-ribosyl)glycinamide
Step 1 of 2: Phosphoribosylformylglycinamidine synthase subunit PurL, gene purL (BCQ_0346), UniProt B9J1K5, EC 6.3.5.3
  N(2)-formyl-N(1)-(5-phospho-beta-D-ribosyl)glycinamide + L-glutamine + ATP + H2O = 2-formamido-N(1)-(5-O-phospho-beta-D-ribosyl)acetamidine + L-glutamate + ADP + phosphate + H(+) [RHEA:17129]
  Location: Cytoplasm
  Evidence for the pathway: by sequence model
Step 1 of 2: Phosphoribosylformylglycinamidine synthase subunit PurQ, gene purQ (BCQ_0345), UniProt B9J1K4, EC 6.3.5.3, 3.5.1.2
  N(2)-formyl-N(1)-(5-phospho-beta-D-ribosyl)glycinamide + L-glutamine + ATP + H2O = 2-formamido-N(1)-(5-O-phospho-beta-D-ribosyl)acetamidine + L-glutamate + ADP + phosphate + H(+) [RHEA:17129]
  L-glutamine + H2O = L-glutamate + NH4(+) [RHEA:15889]
  Location: Cytoplasm
  Function: Part of the phosphoribosylformylglycinamidine synthase complex involved in the purines biosynthetic pathway. Catalyzes the ATP-dependent conversion of formylglycinamide ribonucleotide (FGAR) and glutamine to yield formylglycinamidine ribonucleotide (FGAM) and glutamate. The FGAM synthase complex is composed of three subunits. PurQ produces an ammonia molecule by converting glutamine to glutamate. PurL transfers the ammonia molecule to FGAR to form FGAM in an ATP-dependent manner. PurS interacts with PurQ and PurL and is thought to assist in the transfer of the ammonia molecule from PurQ to PurL.
  Evidence for the pathway: by sequence model
Step 2 of 2: Phosphoribosylformylglycinamidine cyclo-ligase, gene purM (BCQ_0348), UniProt B9J1K7, EC 6.3.3.1
  2-formamido-N(1)-(5-O-phospho-beta-D-ribosyl)acetamidine + ATP = 5-amino-1-(5-phospho-beta-D-ribosyl)imidazole + ADP + phosphate + H(+) [RHEA:23032]
  Location: Cytoplasm
  Evidence for the pathway: by sequence model

Sub-pathway: 5-amino-1-(5-phospho-D-ribosyl)imidazole-4-carboxamide from 5-amino-1-(5-phospho-D-ribosyl)imidazole-4-carboxylate
Step 1 of 2: Phosphoribosylaminoimidazole-succinocarboxamide synthase, gene purC (BCQ_0343), UniProt B9J1K2, EC 6.3.2.6
  5-amino-1-(5-phospho-D-ribosyl)imidazole-4-carboxylate + L-aspartate + ATP = (2S)-2-[5-amino-1-(5-phospho-beta-D-ribosyl)imidazole-4-carboxamido]succinate + ADP + phosphate + 2 H(+) [RHEA:22628]
  Evidence for the pathway: by sequence model

Sub-pathway: 5-formamido-1-(5-phospho-D-ribosyl)imidazole-4-carboxamide from 5-amino-1-(5-phospho-D-ribosyl)imidazole-4-carboxamide (10-formyl THF route)
Step 1 of 1: Bifunctional purine biosynthesis protein PurH, gene purH (BCQ_0350), UniProt B9J1K9, EC 2.1.2.3, 3.5.4.10
  (6R)-10-formyltetrahydrofolate + 5-amino-1-(5-phospho-beta-D-ribosyl)imidazole-4-carboxamide = 5-formamido-1-(5-phospho-D-ribosyl)imidazole-4-carboxamide + (6S)-5,6,7,8-tetrahydrofolate [RHEA:22192]
  IMP + H2O = 5-formamido-1-(5-phospho-D-ribosyl)imidazole-4-carboxamide [RHEA:18445]
  Evidence for the pathway: by sequence model

Sub-pathway: IMP from 5-formamido-1-(5-phospho-D-ribosyl)imidazole-4-carboxamide
Step 1 of 1: Bifunctional purine biosynthesis protein PurH, gene purH (BCQ_0350), UniProt B9J1K9, EC 2.1.2.3, 3.5.4.10
  (6R)-10-formyltetrahydrofolate + 5-amino-1-(5-phospho-beta-D-ribosyl)imidazole-4-carboxamide = 5-formamido-1-(5-phospho-D-ribosyl)imidazole-4-carboxamide + (6S)-5,6,7,8-tetrahydrofolate [RHEA:22192]
  IMP + H2O = 5-formamido-1-(5-phospho-D-ribosyl)imidazole-4-carboxamide [RHEA:18445]
  Evidence for the pathway: by sequence model
